Schematic presentation of the STAT1 signaling pathway
The Dual Role of STAT1 in Ovarian Cancer: Insight Into Molecular Mechanisms and Application Potentials. Xin Li, et al. Front Cell Dev Biol. 2021;9:636595. PMC8021797, FIGURE 2

Schematic presentation of the STAT1 signaling pathway. In response to type I IFN (IFN-α and IFN-β), phosphorylated STAT1 binds to STAT2 and forms a heterodimer, which further forms a complex with IFN regulatory factor 9 (IRF9), along with interferon-stimulated gene factor-3 (ISGF-3), and then translocate into the nucleus to bind to the IFN-stimulated response element (ISRE) of target genes to regulate their transcription. In response to type II IFN (IFN-γ), phosphorylated STAT1 forms homodimer with STAT1 or heterodimer with STAT3. These dimers then translocate into the nucleus to bind to the gamma-IFN activation site (GAS) to perform the transcriptional activity. Cytokines such as interleukins (ILs) that bind to their receptors without the help of JAK can activate STAT1 and form STAT1 homodimer, followed by the nucleus translocation. In the crosstalk with the TGF-β signaling pathway, STAT1 constitutively interacts with TGF-β1 receptor. Upon TGF-β1 binding to its receptors (TGFBR1 and TGFBR2), the receptor-complex increases phosphorylation STAT1α on S727. Then, the activated STAT1α dissociates itself from the receptor complex and translocates into the nucleus. STAT1β blocks STAT1α homodimer formation.

Candidate Homo sapiens genes, from OCR of the figure and alias matching: IFNGR2, IFNGR1, IFNAR2, TYK2, JAK2, IFNAR1, STAT1, STAT3, STAT2
